MNXR196348: dTDP-4-acetamido-4,6-dideoxy-alpha-D-galactose:lipid II 4-acetamido-4,6-dideoxy-D-galactosyltransferase

Reaction: 4-Acetamido-4,6-dideoxy-alpha-D-galactosyl-(1->4)-N-acetyl-beta-D-mannosaminuronosyl-(1->4)-N-acetyl-alpha-D-glucosaminyl-diphospho-ditrans,octacis-undecaprenol (MNXM1363915) + dTDP (MNXM152) + H(+) (MNXM1) = dTDP-4-acetamido-4,6-dideoxy-alpha-D-galactose (MNXM1364469) + N-Acetyl-beta-D-mannosaminuronosyl-(1->4)-N-acetyl-alpha-D-glucosaminyl-diphospho-ditrans,octacis-undecaprenol (MNXM1371448)
Mass and charge balanced.
Compounds:
- 4-Acetamido-4,6-dideoxy-alpha-D-galactosyl-(1->4)-N-acetyl-beta-D-mannosaminuronosyl-(1->4)-N-acetyl-alpha-D-glucosaminyl-diphospho-ditrans,octacis-undecaprenol (MNXM1363915; keggC:C20498), C79H129N3O22P2, charge 0, SMILES CC(=O)N[C@@H]1[C@H](O[C@H]2[C@H](O)[C@@H](NC(C)=O)[C@@H](OP(=O)(O)OP(=O)(O)OC/C=C(/C)CC/C=C(/C)CC/C=C(/C)CC/C=C(/C)CC/C=C(/C)CC/C=C(/C)CC/C=C(/C)CC/C=C(/C)CC/C=C(\C)CC/C=C(\C)CCC=C(C)C)O[C@@H]2CO)O[C@H](C(=O)O)[C@@H](O[C@H]2O[C@H](C)[C@H](NC(C)=O)[C@H](O)[C@H]2O)[C@@H]1O
- dTDP (MNXM152; chebi:58369), C10H13N2O11P2, charge -3, SMILES CC1=CN([C@H]2C[C@H](O)[C@@H](COP(=O)([O-])OP(=O)([O-])[O-])O2)C(=O)NC1=O
- H(+) (MNXM1; mnx:PROTON), H, charge 1, SMILES [H+]
- dTDP-4-acetamido-4,6-dideoxy-alpha-D-galactose (MNXM1364469; chebi:68493), C18H27N3O15P2, charge -2, SMILES CC(=O)N[C@@H]1[C@H](O)[C@@H](O)[C@@H](OP(=O)([O-])OP(=O)([O-])OC[C@H]2O[C@@H](N3C=C(C)C(=O)NC3=O)C[C@@H]2O)O[C@@H]1C
- N-Acetyl-beta-D-mannosaminuronosyl-(1->4)-N-acetyl-alpha-D-glucosaminyl-diphospho-ditrans,octacis-undecaprenol (MNXM1371448; keggC:C20497), C71H116N2O18P2, charge 0, SMILES CC(=O)N[C@@H]1[C@H](O[C@H]2[C@H](O)[C@@H](NC(C)=O)[C@@H](OP(=O)(O)OP(=O)(O)OC/C=C(/C)CC/C=C(/C)CC/C=C(/C)CC/C=C(/C)CC/C=C(/C)CC/C=C(/C)CC/C=C(/C)CC/C=C(/C)CC/C=C(\C)CC/C=C(\C)CCC=C(C)C)O[C@@H]2CO)O[C@H](C(=O)O)[C@@H](O)[C@@H]1O
EC numbers: 2.4.1.325 (TDP-N-acetylfucosamine:lipid II N-acetylfucosaminyltransferase)

The same reaction in each source database:
- KEGG R10303 (dTDP-4-acetamido-4,6-dideoxy-alpha-D-galactose:lipid II 4-acetamido-4,6-dideoxy-D-galactosyltransferase): N-Acetyl-beta-D-mannosaminuronosyl-(1->4)-N-acetyl-alpha-D-glucosaminyl-diphospho-ditrans,octacis-undecaprenol + dTDP-4-acetamido-4,6-dideoxy-alpha-D-galactose <=> 4-Acetamido-4,6-dideoxy-alpha-D-galactosyl-(1->4)-N-acetyl-beta-D-mannosaminuronosyl-(1->4)-N-acetyl-alpha-D-glucosaminyl-diphospho-ditrans,octacis-undecaprenol + dTDP
